Pathway figure: Neuroprotection by sesaminol
Paper: Sesaminol prevents Parkinson's disease by activating the Nrf2-ARE signaling pathway. Haruka Kaji, et al. Heliyon. 2020 Nov;6(11):e05342. PMC7609457, Scheme 2
Candidate Homo sapiens genes, from OCR of the figure and alias matching: KEAP1, NQO1, HMOX1

Caption: The neuroprotection by sesaminol. ARE: antioxidant response element, EpRE: electrophile responsive element, NQO1: NAD(P)H: quinone oxidoreductase, HO-1: hemo oxygenase-1, γ-GCS: γ-glutamylcysteine synthetase.
